Caption: The metabolic flow of the tryptamine-related compounds. Minami et al. [] proposed the metabolism of novel 3-substituted indolamine compounds, hydroxydiacetyltryptamine, sulphatoxydiacetyltryptamine, and reduced melatonin, expanding the ordinary melatonin metabolic pathway
Paper: The effect of sleep restriction and psychological load on the diurnal metabolic changes in tryptamine-related compounds in human urine. Masayasu Minami, et al. Environ Health Prev Med. 2012 Mar;17(2):87-97. PMC3342633, F4
Pathway figure: The metabolic flow of the tryptamine-related compounds
